19-hydroxy-4-androstene-3,17-dione
Homo sapiens, Comparative Toxicogenomics Database, MeSH C011482

Effects on cell and tissue processes:
- [Colforsin results in increased steroid biosynthetic process] which results in increased secretion of 19-hydroxy-4-androstene-3,17-dione analog, in Adrenal Cortex, Cell Line, Tumor (PMID 28235592)
